Pathway figure: Prediction of expression levels of central metabolic pathway genes in glycerol and acetate derived from gene expression profiling and metabolic flux data (Oh and Liao ; Oh et al
Paper: Growth of wildtype and mutant E. coli strains in minimal media for optimal production of nucleic acids for preparing labeled nucleotides. Chandar S. Thakur, et al. Appl Microbiol Biotechnol. 2010 Oct;88(3):771-779. PMC2938442, F3

Caption: Prediction of expression levels of central metabolic pathway genes in glycerol and acetate derived from gene expression profiling and metabolic flux data (Oh and Liao ; Oh et al. ) and from protein expression data (Peng and Shimizu ). Red (dotted) lines represents upregulation of individual genes in either glycerol or acetate grown cells relative to glucose grown cells. The X represent mutations of E. coli strains (zwf: K10-1516; and mdh and sdh: DL323) used in this study. a The relative expression levels of the central metabolic pathway genes in glycerol relative to those in glucose. For example the expression levels of pykF, pykA and mdh are high. b The relative expression levels of the central metabolic pathway genes in acetate relative to those in glucose. The expression levels of ppsA, maeB, ppc, malate synthase, acs, mdh were up-regulated. G6P glucose-6-phosphate, F6P fructose-6-phosphate, DHAP dihydroxyacetone phosphate, G3P glyceraldehyde-3-phosphate, TKL transketolases, TAL transaldolases, F6P fructose-6-phosphate, E4P erythrose-4-phosphate, S7P septulose-7-phosphate, R5P ribose-5-phosphate, Ru5P ribulose-5-phosphate, X5P xylose-5-phosphate, 2-KDPG 2-keto-3-deoxygluconate-6-phosphate, PEP phosphoenolpyruvate, OAA oxaloacetate, GLX glyoxylate, PYR pyruvate, AcCoA acetyl-coenzyme A, CIT citrate, ICT isocitrate, 2-KG -2-keto gluterate, SUC succinate, FUM fumerate, MAL malate, EMP pathway Embden–Meyerhoff–Parnas pathway, ED pathway Entner–Doudoroff, pyk pyruvate kinase, ppsA phosphoenolpyruvate synthetase, mdh malate dehydrogenase, sdh succinate dehydrogenase, acs acetyl co-enzymeA synthetase, ppc phosphoenolpyruvate carboxylase, pckA phosphoenolypyruvate kinase
